MNXR163908: heme oxygenase (mycobilin-producing)

Reaction: mycobilin a (MNXM1100840) + Fe(2+) (MNXM1370983) + 3 Acceptor (MNXM8975) + 3 H2O (WATER) = heme b (MNXM249) + 3 a reduced two electron carrier (MNXM36) + 3 O2 (MNXM735438)
Not balanced or not checked.
Compounds:
- mycobilin a (MNXM1100840; metacycM:CPD-19716), C34H32N4O7, charge -2, SMILES C=CC1=C(C(=O)C2=C(C)C(CCC(=O)[O-])=C(/C=C3/N=C(/C=C4/NC(=O)C(C=C)=C4C)C(C)=C3CCC(=O)[O-])N2)NC(C=O)=C1C
- Fe(2+) (MNXM1370983; chebi:29033), Fe, charge 2, SMILES [Fe+2]
- Acceptor (MNXM8975; keggC:C00028)
- H2O (WATER; mnx:WATER), H2O, charge 0, SMILES [H]O[H]
- heme b (MNXM249; chebi:60344), C34H30FeN4O4, charge -2, SMILES C=CC1=C(C)C2=CC3=C(C=C)C(C)=C4C=C5C(C)=C(CCC(=O)[O-])C6=[N+]5[Fe-2]5(N7C(=CC1=[N+]25)C(C)=C(CCC(=O)[O-])C7=C6)N43
- a reduced two electron carrier (MNXM36; metacycM:Donor-H2), H4*, charge 0, SMILES [H][*]([H])([H])[H]
- O2 (MNXM735438; chebi:15379), O2, charge 0, SMILES O=O
EC numbers: 1.14.99.57 (heme oxygenase (mycobilin-producing))

The same reaction in each source database:
- MetaCyc RXN-18346: protoheme + 3 a reduced two electron carrier + 3 dioxygen + 2 H+ => mycobilin a + Fe2+ + 3 an oxidized electron carrier + 3 H2O
